EC 5.1.3.4: L-ribulose-5-phosphate 4-epimerase (BRENDA)
Reaction: L-ribulose 5-phosphate = D-xylulose 5-phosphate
Class: Isomerases > Racemases and epimerases > Acting on carbohydrates and derivatives
Synonyms: Epimerase, L-ribulose phosphate 4-, L-Ribulose-5-phosphate 4-epimerase, L-Ribulose phosphate 4-epimerase, Phosphoribulose isomerase, Ribulose phosphate 4-epimerase, araD
BRENDA pathways: degradation of pentoses
KEGG pathways: Ascorbate and aldarate metabolism; Microbial metabolism in diverse environments; Pentose and glucuronate interconversions
MetaCyc pathways: L-arabinose degradation I; L-ascorbate degradation I (bacterial, anaerobic); L-ascorbate degradation II (bacterial, aerobic); L-lyxose degradation

Davis, L.; Lee, N.; Glaser, L. On the mechanism of the pentose phosphate epimerase (1972), J. Biol. Chem., 247, 5862-5866.
Organisms: Escherichia coli
Reaction and mechanism: L-Ribulose 5-phosphate = D-xylulose 5-phosphate (intramolecular hydrogen transfer)
Substrates and products: L-Ribulose 5-phosphate -> D-Xylulose 5-phosphate

Burma, D.P.; Horecker, B.L. Pentose fermentation by Lactobacillus plantarum. IV. L-Ribulose-5-phosphate 4-epimerase (1958), J. Biol. Chem., 231, 1053-1064.
Organisms: Lactiplantibacillus plantarum
Substrates and products: L-Ribulose 5-phosphate -> D-Xylulose 5-phosphate
Inhibitors (-): inactivated by Neurospora diphosphopyridine nucleotidase
pH optimum: 7-9
pH range: 6-9 (6: about 50% of maximal activity, 7-9: maximal activity)

Wolin, M.J.; Simpson, F.J.; Wood, W.A. Degradation of L-arabinose by Aerobacter aerogenes. III. Identification and properties of L-ribulose-5-phosphate 4-epimerase (1958), J. Biol. Chem., 232, 559-575.
Organisms: Klebsiella aerogenes
Substrates and products: L-Ribulose 5-phosphate -> D-Xylulose 5-phosphate
KM: 0.1 mM for L-ribulose 5-phosphate
Specific activity: 12.5 µmol/min/mg
pH optimum: 8.5-9.5
pH range: 7-10 (7: about 30% of maximal activity, 10: about 85% of maximal activity)
Storage: -20°C, stable

Lee, N.; Patrick, J.W.; Masson, M. Crystalline L-ribulose 5-phosphate 4-epimerase from Escherichia coli (1968), J. Biol. Chem., 243, 4700-4705.
Organisms: Escherichia coli
Substrates and products: L-Ribulose 5-phosphate -> D-Xylulose 5-phosphate
KM: 0.095 mM for L-ribulose 5-phosphate
Molecular weight: 103000 Da (sedimentation equilibrium measurement)
pH optimum: 7 (at pH 7 and above)
pH range: 6-10 (6: about 65% of maximal activity, 7 and above: maximal activity)

Deupree, J.D.; Wood, W.A. L-Ribulose 5-phosphate 4-epimerase of Aerobacter aerogenes. Evidence for nicotinamide adenine dinucleotide-independent 4-epimerization by the crystalline enzyme (1970), J. Biol. Chem., 245, 3988-3995.
Organisms: Klebsiella aerogenes
Substrates and products: L-Ribulose 5-phosphate -> D-Xylulose 5-phosphate
Molecular weight: 114000 Da (high speed equilibrium analysis)

Deupree, J.D.; Wood, W.A. L-Ribulose 5-phosphate 4-epimerase from Aerobacter aerogenes. Evidence for a role of divalent metal ions in the epimerization reaction (1972), J. Biol. Chem., 247, 3093-3097.
Organisms: Klebsiella aerogenes
Substrates and products: L-Ribulose 5-phosphate -> D-Xylulose 5-phosphate
Metals and ions: Ca2+ (divalent metal ion required. Reactivated by addition of divalent metal ion in decreasing order: Mn2+, Co2+, Ni2+, Ca2+, Zn2+, Mg2+); Co2+ (divalent metal ion required. Reactivated by addition of divalent metal ion in decreasing order: Mn2+, Co2+, Ni2+, Ca2+, Zn2+, Mg2+); Mg2+ (divalent metal ion required. Reactivated by addition of divalent metal ion in decreasing order: Mn2+, Co2+, Ni2+, Ca2+, Zn2+, Mg2+); Mn2+ (reactivated after EDTA treatment by addition of divalent metal ion in decreasing order: Mn2+, Co2+, Ni2+, Ca2+, Zn2+, Mg2+); Mn2+ (in presence of the optimal concentration of Mn2+ the specific activity is 5times greater than that displayed by the crystalline enzyme as isolated and assayed in absence of added metal); Ni2+ (divalent metal ion required. Reactivated by addition of divalent metal ion in decreasing order: Mn2+, Co2+, Ni2+, Ca2+, Zn2+, Mg2+); Zn2+ (divalent metal ion required. Reactivated by addition of divalent metal ion in decreasing order: Mn2+, Co2+, Ni2+, Ca2+, Zn2+, Mg2+)
Inhibitors (-): 2,3-dimercapto-1-propanol; 8-Hydroxyquinoline sulfonate; EDTA (reactivated by addition of divalent metal ion in decreasing order: Mn2+, Co2+, Ni2+, Ca2+, Zn2+, Mg2+); mercaptoethanol

Salo, W.L.; Fossitt, D.D.; Bevill, R.D.; Kirkwood, S.; Wood, W.A. L-Ribulose 5-phosphate 4-epimerase from Aerobacter aerogenes. Kinetic isotope effect with tritiated substrate (1972), J. Biol. Chem., 247, 3098-3100.
Organisms: Klebsiella aerogenes
Reaction and mechanism: L-Ribulose 5-phosphate = D-xylulose 5-phosphate (mechanism does not involve oxidation-reduction at carbon 4)
Substrates and products: L-Ribulose 5-phosphate -> D-Xylulose 5-phosphate

LeBlanc, D.J.; Mortlock, R.P. Regulation of the L-arabinose catabolic pathway in Aerobacter aerogenes (1973), Arch. Biochem. Biophys., 156, 390-396.
Organisms: Klebsiella aerogenes
Natural substrates and products: L-Ribulose 5-phosphate -> ? (enzyme of the L-arabinose catabolic pathway. Aerobacter aerogenes may possess genetic information for the synthesis of at least two L-ribulose-5-phosphate 4-epimerase, one of which is induced in presence of L-arabinose, while synthesis of the other occurs after the oxidation of L-arabitol to L-xylulose)
Substrates and products: L-Ribulose 5-phosphate -> D-Xylulose 5-phosphate

Deupree, J.; Wood, W.A. L-Ribulose-5-phosphate 4-epimerase from Aerobacter aerogenes (1975), Methods Enzymol., 41B, 412-419.
Organisms: Klebsiella aerogenes
Substrates and products: L-Ribulose 5-phosphate -> D-Xylulose 5-phosphate
Metals and ions: Ca2+ (divalent metal ion required. Reactivated by addition of divalent metal ion in decreasing order: Mn2+, Co2+, Ni2+, Ca2+, Zn2+, Mg2+); Co2+ (divalent metal ion required. Reactivated by addition of divalent metal ion in decreasing order: Mn2+, Co2+, Ni2+, Ca2+, Zn2+, Mg2+); Mg2+ (divalent metal ion required. Reactivated by addition of divalent metal ion in decreasing order: Mn2+, Co2+, Ni2+, Ca2+, Zn2+, Mg2+); Mn2+ (reactivated after EDTA treatment by addition of divalent metal ion in decreasing order: Mn2+, Co2+, Ni2+, Ca2+, Zn2+, Mg2+); Ni2+ (divalent metal ion required. Reactivated by addition of divalent metal ion in decreasing order: Mn2+, Co2+, Ni2+, Ca2+, Zn2+, Mg2+); Zn2+ (divalent metal ion required. Reactivated by addition of divalent metal ion in decreasing order: Mn2+, Co2+, Ni2+, Ca2+, Zn2+, Mg2+)
Inhibitors (-): EDTA (reactivated by addition of divalent metal ion in decreasing order: Mn2+, Co2+, Ni2+, Ca2+, Zn2+, Mg2+)
KM: 0.1 mM for L-ribulose 5-phosphate
Molecular weight: 114000 Da (high speed equilibrium analysis)
pH optimum: 8.5-9.5

Gielow, W.O.; Lee, N. L-Ribulose-5-phosphate 4-epimerase from Escherichia coli (1975), Methods Enzymol., 41B, 419-423.
Organisms: Escherichia coli
Natural substrates and products: L-Ribulose 5-phosphate -> ? (third enzyme in the pathway of L-arabinose metabolism)
Substrates and products: L-Ribulose 5-phosphate -> D-Xylulose 5-phosphate
KM: 0.095 mM for L-ribulose 5-phosphate
Subunits: trimer (3 * 35000, sedimentation equilibrium measurement after dissociation of the enzyme with urea or performic acid oxidation)
Molecular weight: 35000 Da (3 * 35000, sedimentation equilibrium measurement after dissociation of the enzyme with urea or performic acid oxidation); 105000 Da (sedimentation equilibrium measurement)
pH optimum: 7 (at pH 7 and above)

Lin, H.C.; Lei, S.P.; Studnicka, G.; Wilcox, G. The araBAD operon of Salmonella typhimurium LT12. III. Nucleotide sequence of araD and its flanking regions, and primary stucture of its product, L-ribulose-5-phosphate 4-epimerase (1985), Gene, 34, 129-134.
Organisms: Salmonella enterica subsp. enterica serovar Typhimurium
Protein: LT2
Substrates and products: L-Ribulose 5-phosphate -> D-Xylulose 5-phosphate

Mineno, J.; Fukui, H.; Ishino, Y.; Kato, I.; Shinagawa, H. Nucleotide sequence of the araD gene of Escherichia coli K12 encoding the L-ribulose 5-phosphate 4-epimerase (1990), Nucleic Acids Res., 18, 6722.
Organisms: Escherichia coli
Substrates and products: L-Ribulose 5-phosphate -> D-Xylulose 5-phosphate
Molecular weight: determination of nucleotide sequence

Andersson, A.; Schneider, G.; Lindqvist, Y. Purification and preliminary X-ray crystallographic studies of recombinant L-ribulose-5-phosphate 4-epimerase from Escherichia coli (1995), Protein Sci., 4, 1648-1650.
Organisms: Escherichia coli
Substrates and products: L-Ribulose 5-phosphate -> D-Xylulose 5-phosphate

Johnson, A.E.; Tanner, M.E. Epimerization via carbon - carbon bond cleavage. L-Ribulose-5-phosphate 4-epimerase as a masked class II aldolase (1998), Biochemistry, 37, 5746-5754.
Organisms: Escherichia coli
Protein: wild type enzyme and mutants H95N, H97N, and D76N
Substrates and products: L-Ribulose 5-phosphate -> D-Xylulose 5-phosphate; the mutant enzyme H97N catalyzes the condensation of dihydroxyacetone and glycolaldehyde to produce a mixture of ribulose-5-phosphate and D-xylulose 5-phosphate
Metals and ions: Cu2+ (the enzyme preparation contains a mixture of the following metals in order of decreasing abundance: Zn2+, Mn2+, Cu2+); Mn2+ (the enzyme preparation contains a mixture of the following metals in order of decreasing abundance: Zn2+, Mn2+, Cu2+); Zn2+ (H95N, H97N, and D76N mutant enzymes require exogenous metal ions for full activity); Zn2+ (the enzyme preparation contains a mixture of the following metals in order of decreasing abundance: Zn2+, Mn2+, Cu2+)
Inhibitors (-): glycoaldehyde phosphate (competitive inhibitor of mutant enzyme H97N but not of the wild-type enzyme); glycolaldehyde; glycolaldehyde phosphate (competitive inhibition of H97N mutant enzyme, no inhibition of wild type enzyme)
Ki: 0.37 mM for glycolaldehyde (37°C, pH 7.6, mutant enzyme H97N, with L-ribulose 5-phosphate as substrate)
KM: 0.06 mM for L-ribulose 5-phosphate (wild type enzyme, Zn2+ form of enzyme plus 0.1 mM Zn2+); 0.06 mM for L-ribulose 5-phosphate (37°C, pH 7.6, Zn2+-form after dialysis + 0.1 mM Zn2+, wild-type enzyme); 0.087 mM for L-ribulose 5-phosphate (wild type enzyme, Zn2+ form of enzyme after dialysis); 0.087 mM for L-ribulose 5-phosphate (37°C, pH 7.6, Zn2+-form after dialysis, wild-type); 0.096 mM for L-ribulose 5-phosphate (mutant H95N, Zn2+ form of enzyme plus 0.1 mM Zn2+); 0.096 mM for L-ribulose 5-phosphate (37°C, pH 7.6, Zn2+-form after dialysis + 0.1 mM Zn2+, mutant enzyme H95N); 0.1 mM for L-ribulose 5-phosphate (L-ribulose 5-phosphate, mutant H97N, Zn2+ form of enzyme after dialysis); 0.1 mM for L-ribulose 5-phosphate (37°C, pH 7.6, Zn2+-form after dialysis, mutant enzyme H95N); 0.11 mM for L-ribulose 5-phosphate (mutant D76N, Zn2+ form of enzyme after dialysis); 0.11 mM for L-ribulose 5-phosphate (37°C, pH 7.6, Zn2+-form after dialysis, mutant enzyme D76N); 0.14 mM for L-ribulose 5-phosphate (L-ribulose 5-phosphate, mutant H97N and D76N, Zn2+ form of enzyme plus 0.1 mM Zn2+); 0.14 mM for L-ribulose 5-phosphate (mutant H95N, Zn2+ form of enzyme after dialysis); 0.14 mM for L-ribulose 5-phosphate (37°C, pH 7.6, Zn2+-form after dialysis + 0.1 mM Zn2+, mutant enzyme H97N or D76N); 0.14 mM for L-ribulose 5-phosphate (37°C, pH 7.6, Zn2+-form after dialysis, mutant enzyme H97N)
kcat: 0.047 s-1 for L-ribulose 5-phosphate (mutant H95N, Zn2+ form of enzyme after dialysis); 0.047 s-1 for L-ribulose 5-phosphate (37°C, pH 7.6, Zn2+-form after dialysis, mutant enzyme H95N); 0.048 s-1 for L-ribulose 5-phosphate (mutant H97N, Zn2+ form of enzyme after dialysis); 0.048 s-1 for L-ribulose 5-phosphate (37°C, pH 7.6, Zn2+-form after dialysis, mutant enzyme H97N); 0.073 s-1 for L-ribulose 5-phosphate (mutant D76N, Zn2+ form of enzyme after dialysis); 0.073 s-1 for L-ribulose 5-phosphate (37°C, pH 7.6, Zn2+-form after dialysis, mutant enzyme D76N); 0.1 s-1 for L-ribulose 5-phosphate (mutant H95N, Zn2+ form of enzyme plus 0.1 mM Zn2+); 0.16 s-1 for L-ribulose 5-phosphate (mutant D76N, Zn2+ form of enzyme plus 0.1 mM Zn2+); 0.16 s-1 for L-ribulose 5-phosphate (37°C, pH 7.6, Zn2+-form after dialysis + 0.1 mM Zn2+, mutant enzyme D76N); 7.3 s-1 for L-ribulose 5-phosphate (mutant H97N, Zn2+ form of enzyme plus 0.1 mM Zn2+); 7.3 s-1 for L-ribulose 5-phosphate (37°C, pH 7.6, Zn2+-form after dialysis + 0.1 mM Zn2+, mutant enzyme H97N); 20.4 s-1 for L-ribulose 5-phosphate (wild type enzyme, Zn2+ form of enzyme after dialysis); 20.4 s-1 for L-ribulose 5-phosphate (37°C, pH 7.6, Zn2+-form after dialysis, wild-type); 20.7 s-1 for L-ribulose 5-phosphate (wild type enzyme, Zn2+ form of enzyme plus 0.1 mM Zn2+); 22.4 s-1 for L-ribulose 5-phosphate (37°C, pH 7.6, Zn2+-form after dialysis + 0.1 mM Zn2+, wild-type enzyme)
Specific activity: 34 µmol/min/mg
Variants: D76N (site-directed mutants in which the putative metal ion ligand is modified: H95N, H97N, D76N. The mutant enzymes require exogenous metal ions for full activity. Their turnover numbers are greatly reduced whereas the Km-values are only moderately affected. Low levels of aldolase activity are observed with the H97N mutant, but not with D76N or the H95N mutants. The H97N mutant enzyme catalyzes the condensation of dihydroxyacetone and glycolaldehyde phosphate to produce a mixture of L-ribulose 5-phosphate and D-xylulose 5-phosphate); D76N (the ratio of turnover number to Km-value is 348fold lower than that of the wild-type enzyme); H59N (site-directed mutants in which the putative metal ion ligand is modified: H95N, H97N, D76N. The mutant enzymes require exogenous metal ions for full activity. Their turnover numbers are greatly reduced whereas the Km-values are only moderately affected. Low levels of aldolase activity are observed with the H97N mutant, but not with D76N or the H95N mutants. The H97N mutant enzyme catalyzes the condensation of dihydroxyacetone and glycolaldehyde phosphate to produce a mixture of L-ribulose 5-phosphate and D-xylulose 5-phosphate); H95N (the ratio of turnover number to Km-value is 676fold lower than that of the wild-type enzyme); H97N (site-directed mutants in which the putative metal ion ligand is modified: H95N, H97N, D76N. The mutant enzymes require exogenous metal ions for full activity. Their turnover numbers are greatly reduced whereas the Km-values are only moderately affected. Low levels of aldolase activity are observed with the H97N mutant, but not with D76N or the H95N mutants. The H97N mutant enzyme catalyzes the condensation of dihydroxyacetone and glycolaldehyde phosphate to produce a mixture of L-ribulose 5-phosphate and D-xylulose 5-phosphate); H97N (mutant enzyme with low levels of aldolase activity. The ratio of turnover number to Km-value is 479fold lower than that of the wild-type enzyme)
Subunits: tetramer (4 * 25522, electrospray mass spectrometry)
Molecular weight: 25522 Da (4 * 25522, electrospray mass spectrometry); 127000 Da (wild-type enzyme and mutant enzymes H97N, D76N and H95N, gel filtration)
Thermal stability: 50-55 °C (thermal denaturation themperature of wild-type enzyme and mutant enzymes H97N, D76N and H95N)
Cloning: overexpression

Sa-Nogueira, I.; Nogueira, T.V.; Soares, S.; de Lencastre, H. The Bacillus subtilis L-arabinose (ara) operon: nucleotide sequence, genetic organization and expression (1997), Microbiology, 143, 957-969.
Organisms: Bacillus subtilis
Substrates and products: L-Ribulose 5-phosphate -> D-Xylulose 5-phosphate

Lee, L.V.; Vu, M.V.; Cleland, W.W. 13C and deuterium isotope effects suggest an aldol cleavage mechanism for L-ribulose-5-phosphate 4-epimerase (2000), Biochemistry, 39, 4808-4820.
Organisms: Escherichia coli
Substrates and products: L-Ribulose 5-phosphate -> D-Xylulose 5-phosphate (aldol cleavage mechanism)
Variants: H97N (13C isotope effects at pH 7 are 3.25% at C-3 and 2.69% at C4, compared to 1.85% and 1.5% for the wild-type enzyme); Y229F (13C isotope effects at pH 7 are 2.53% at C-3 and 1.99% at C4, compared to 1.85% and 1.5% for the wild-type enzyme)

Lee, L.V.; Poyner, R.R.; Vu, M.V.; Cleland, W.W. Role of metal ions in the reaction catalyzed by L-ribulose-5-phosphate 4-epimerase (2000), Biochemistry, 39, 4821-4830.
Organisms: Escherichia coli
Substrates and products: L-Ribulose 5-phosphate -> D-Xylulose 5-phosphate
Metals and ions: Co2+ (can replace Zn2+ in mutant enzyme Y229F and in wild-type enzyme, Km-value for wild-type enzyme is 0.00029 mM); Mg2+ (poorly bound, weak activator, KM-value for wild-type enzyme is 1.35 mM); Mn2+ (can replace Zn2+ in mutant enzyme Y229F and in wild-type enzyme. Km-value for wild-type enzyme is 0.00054 mM); His95 and His97 are likely metal ion ligands; Zn2+ (physiological activator, KM-value for wild-type enzyme is 0.00017 mM)
KM: 0.0471 mM for L-ribulose 5-phosphate (22°C, pH 7.5, wild-type enzyme, activated by 0.1 mM ZnCl2); 0.091 mM for L-ribulose 5-phosphate (22°C, pH 7.5, mutant enzyme H95N, activated by 0.1 mM ZnCl2); 0.11 mM for L-ribulose 5-phosphate (22°C, pH 7.5, wild-type enzyme, activated by 0.1 mM CoCl2); 0.129 mM for L-ribulose 5-phosphate (22°C, pH 7.5, mutant enzyme Y229F, activated by 0.1 mM ZnCl2); 0.132 mM for L-ribulose 5-phosphate (22°C, pH 7.5, mutant enzyme H97N, activated by 0.1 mM ZnCl2); 0.415 mM for L-ribulose 5-phosphate (22°C, pH 7.5, wild-type enzyme, activated by 0.1 mM MnCl2); 0.493 mM for L-ribulose 5-phosphate (22°C, pH 7.5, wild-type enzyme, activated by 0.1 mM MgCl2)
kcat: 0.0118 s-1 for L-ribulose 5-phosphate (22°C, pH 7.5, mutant enzyme Y229F, activated by 0.1 mM ZnCl2); 0.183 s-1 for L-ribulose 5-phosphate (22°C, pH 7.5, mutant enzyme H95N, activated by 0.1 mM ZnCl2); 0.502 s-1 for L-ribulose 5-phosphate (22°C, pH 7.5, wild-type enzyme, activated by 0.1 mM MgCl2); 2.01 s-1 for L-ribulose 5-phosphate (22°C, pH 7.5, mutant enzyme H97N, activated by 0.1 mM ZnCl2); 2.94 s-1 for L-ribulose 5-phosphate (22°C, pH 7.5, mutant enzyme H97N, activated by 0.1 mM ZnCl2); 6.08 s-1 for L-ribulose 5-phosphate (22°C, pH 7.5, wild-type enzyme, activated by 0.1 mM MgCl2); 17.3 s-1 for L-ribulose 5-phosphate (22°C, pH 7.5, wild-type enzyme, activated by 0.1 mM ZnCl2); 21.8 s-1 for L-ribulose 5-phosphate (22°C, pH 7.5, wild-type enzyme, activated by 0.1 mM CoCl2); 36.5 s-1 for L-ribulose 5-phosphate (22°C, pH 7.5, wild-type enzyme, activated by 0.1 mM MnCl2)
Variants: H95N (the ratio of turnover number to Km-value is 24.1fold lower than that of the wild-type enzyme when activated with ZnCl2); H97N (the ratio of turnover number to Km-value is 4011fold lower than that of the wild-type enzyme when activated with ZnCl2); Y229F (the ratio of turnover number to Km-value is 182.5fold lower than that of the wild-type enzyme when activated with ZnCl2)

Luo, Y.; Samuel, J.; Mosimann, S.C.; Lee, J.E.; Tanner, M.E.; Strynadka, N.C. The structure of L-ribulose-5-phosphate 4-epimerase: an aldolase-like platform for epimerization (2001), Biochemistry, 40, 14763-14771.
Organisms: Escherichia coli
Metals and ions: Zinc (the catalytic zinc residue is located at the interface between two adjacent subunits)
Crystal structure: hanging drop vapor diffusion method of recombinant enzyme, the enzyme crystallizes as a homotetramer with C4 symmetry. Each subunit has a single domain comprised of a central beta-sheet flanked on either side by layers of alpha-helices

Samuel, J.; Luo, Y.; Morgan, P.M.; Strynadka, N.C.; Tanner, M.E. Catalysis and binding in L-ribulose-5-phosphate 4-epimerase: a comparison with L-fuculose-1-phosphate aldolase (2001), Biochemistry, 40, 14772-14780.
Organisms: Escherichia coli
Substrates and products: L-Ribulose 5-phosphate -> D-Xylulose 5-phosphate; wild-type enzyme and mutant enzymes D76E and N28A display a background aldolase activity with glycolaldehyde, phosphate and dihydroxyacetone
KM: 0.047 mM for L-ribulose 5-phosphate (37°C, pH 7.6, wild-type enzyme); 0.086 mM for L-ribulose 5-phosphate (37°C, pH 7.6, mutant enzyme E142Q); 0.25 mM for L-ribulose 5-phosphate (37°C, pH 7.6, mutant enzyme D76E); 0.28 mM for L-ribulose 5-phosphate (37°C, pH 7.6, mutant enzyme D120N); 0.58 mM for L-ribulose 5-phosphate (37°C, pH 7.6, mutant enzyme H218N); 1.2 mM for L-ribulose 5-phosphate (37°C, pH 7.6, mutant enzyme N28A)
kcat: 0.0057 s-1 for L-ribulose 5-phosphate (37°C, pH 7.6, mutant enzyme D120N); 0.81 s-1 for L-ribulose 5-phosphate (37°C, pH 7.6, mutant enzyme H218N); 1 s-1 for L-ribulose 5-phosphate (37°C, pH 7.6, mutant enzyme D76E); 1.1 s-1 for L-ribulose 5-phosphate (37°C, pH 7.6, wild-type enzyme); 2.14 s-1 for L-ribulose 5-phosphate (37°C, pH 7.6, mutant enzyme E142Q); 2.5 s-1 for L-ribulose 5-phosphate (37°C, pH 7.6, mutant enzyme N28A); 2.94 s-1 for L-ribulose 5-phosphate (37°C, pH 7.6, mutant enzyme E142Q); 6.08 s-1 for L-ribulose 5-phosphate (37°C, pH 7.6, mutant enzyme H218N); 19.4 s-1 for L-ribulose 5-phosphate (37°C, pH 7.6, wild-type enzyme)
Variants: D120N (3000fold decrease in the value of turnover number. The structure is indistinguishable from that of the wild-type enzyme and the decrease in activity is not simply due to a strutural perturbation of active site. The ratio of turnover number to Km-value is 20750fold lower than that of the wild-type enzyme); D76E (the ratio of turnover number to Km-value is 104fold lower than that of the wild-type enzyme,2.2fold decrease in backgroud aldolase activity compared to wild-type enzyme); E142Q (the ratio of turnover number to Km-value is 17fold lower than that of the wild-type enzyme); H218N (15fold decrease in background aldolase activity compared to wild-type enzyme. The ratio of turnover number to Km-value is 296fold lower than that of the wild-type enzyme); K42M (the ratio of turnover number to Km-value is 12969fold lower than that of the wild-type enzyme, 5.3fold increase in backgroud aldolase activity compared to wild-type enzyme); N28A (the ratio of turnover number to Km-value is 198fold lower than that of the wild-type enzyme, 10.2fold increase in backgroud aldolase activity compared to wild-type enzyme)
Purification: wild-type and mutant enzymes expressed in Escherichia coli Y1090

Kawaguchi, H.; Sasaki, M.; Vertes, A.A.; Inui, M.; Yukawa, H. Engineering of an L-arabinose metabolic pathway in Corynebacterium glutamicum (2008), Appl. Microbiol. Biotechnol., 77, 1053-1062.
Organisms: Corynebacterium glutamicum
Cloning: expression in Escherichia coli
Names used: L-Ribulose-5-phosphate 4-epimerase

Wiedemann, B.; Boles, E. Codon-optimized bacterial genes improve L-arabinose fermentation in recombinant Saccharomyces cerevisiae (2008), Appl. Environ. Microbiol., 74, 2043-2050.
Organisms: Escherichia coli
Application: synthesis (improvement of a bacterial L-arabinose utilization pathway consisting of L-arabinose isomerase from Bacillus licheniformis and L-ribulokinase and L-ribulose-5-phosphate 4-epimerase from Escherichia coli after expression of the corresponding genes in Saccharomyces cerevisiae. After adaptation of codon usage, yeast transformants show strongly improved L-arabinose conversion rates. The ethanol production rate from L-arabinose can be increased more than 2.5fold from 0.014 g ethanol per h and g dry weight to 0.036 g ethanol per h and g dry weight and the ethanol yield can be increased from 0.24 g ethanol per g consumed L-arabinose to 0.39 g ethanol per g consumed L-arabinose)

Kawaguchi, H.; Sasaki, M.; Vertes, A.A.; Inui, M.; Yukawa, H. Identification and functional analysis of the gene cluster for L-arabinose utilization in Corynebacterium glutamicum (2009), Appl. Environ. Microbiol., 75, 3419-3429.
Organisms: Corynebacterium glutamicum
Protein: C4B4W3
Natural substrates and products: L-Ribulose 5-phosphate -> D-Xylulose 5-phosphate
Function: metabolism (enzyme is part of the araBDA gene L-arabinose catabolism cluster)
Expression: araD deletion mutants are unable to grow on L-arabinose, although these mutants grew on D-glucose with the same specific growth rate as the wild-type strain; up-regulated (levels of expression of araD is more than 43fold higher when the wild-type strain is grown on L-arabinose than when it is grown on D-glucose, significantly higher levels of expression of the gene is also observed for wild-type cells grown on L-arabinose plus D-glucose)
Cloning: enzyme is expressed in Escherichia coli
Names used: araD; L-Ribulose-5-phosphate 4-epimerase